One subsystem of Kluyveromyces_marxianus-GEM, a genome-scale metabolic model of Kluyveromyces marxianus: 7 reactions and 10 genes.

reaction | equation | compartment | EC | gene rule | PMID
methanol:hydrogen-peroxide oxidoreductase | hydrogen peroxide + methanol => formaldehyde + 2 H2O | cytoplasm | 1.11.1.6, 1.11.1.7 | CTA1 [KLMA_60401] or CTT1 [KLMA_50419] | -
D-fructose-1,6-bisphosphate D-glyceraldehyde-3-phosphate-lyase (glycerone-phosphate-forming) | D-glyceraldehyde 3-phosphate + dihydroxyacetone phosphate + 4 H+ <=> D-fructose 1,6-bisphosphate | cytoplasm | 4.1.2.13 | FBA1 [KLMA_40388] | -
D-Fructose-1,6-bisphosphate 1-phosphohydrolase | D-fructose 1,6-bisphosphate + H2O => D-fructose 6-phosphate + 4 H+ + phosphate | cytoplasm | 3.1.3.11 | FBP1 [KLMA_60452] | -
H+[c]+NADPH[c]+oxygen[c]+trimethylamine[c]<=>H2O[c]+NADP(+)[c]+trimethylamine N-oxide[c] | H+ + NADPH + oxygen + trimethylamine <=> H2O + NADP(+) + trimethylamine N-oxide | cytoplasm | 1.14.13.8 | FMO1 [KLMA_10464] or YUC8 [KLMA_20781] or fmo1 [KLMA_30019] or fmo1 [KLMA_40153] | -
S-(hydroxymethyl)glutathione dehydrogenase | NAD + S-(hydroxymethyl)glutathione <=> NADH + S-formylglutathione | cytoplasm | 1.1.1.284 | SFA1 [KLMA_50315] or adh [KLMA_40624] | -
S-Formylglutathione hydrolase | H2O + S-formylglutathione => formate + glutathione + H+ | cytoplasm | 3.1.2.12 | KLMA_50082 | -
S-(hydroxymethyl)glutathione dehydrogenase | NAD + S-(hydroxymethyl)glutathione <=> NADH + S-formylglutathione | mitochondrion | 1.1.1.284 | SFA1 [KLMA_50315] or adh [KLMA_40624] | -

Genes: KLMA_50082, CTA1, CTT1, FBP1, FBA1, FMO1, YUC8, fmo1, SFA1, adh

Subsystem: Methane metabolism